Organism: Homo sapiens
Category: Metabolite Pathway / Drug Action

Proteins:
Peroxisome proliferator-activated receptor alpha (PPARA, Q07869); Retinoic acid receptor RXR-alpha (RXRA, P19793); Apolipoprotein A-V (APOA5, Q6Q788); Lipoprotein lipase (LPL, P06858); Acyl-coenzyme A synthetase ACSM2A, mitochondrial (ACSM2A, Q08AH3); Long-chain fatty acid transport protein 1 (SLC27A1, Q6PCB7); Acetyl-CoA carboxylase 1 (ACACA, Q13085); Apolipoprotein A-I (APOA1, P02647); Apolipoprotein B-100 (APOB, P04114); Transporter; Transport protein; Acetyl-CoA carboxylase

Genes in the diagram:
APOC3, APOA2

Compounds and other labels in the diagram:
Biotin; Coenzyme A; diacylglycerol; Fatty acid; Fatty Acids; Fenofibrate; Magnesium; Manganese; Triglyceride; Water

Summary:
Fenofibrate is a peroxisome proliferator receptor alpha activator used to treat primary hypercholesterolemia, mixed dyslipidemia, severe hypertriglyceridemia. Fenofibrate acts in the nucleus where is activates the peroxisome proliferator-activated receptor alpha (PPARα). PPARα binds to the retinoic acid receptor alpha (RXRα). This PPARα-RXRα complex regulate gene transcription/translation of proteins and enzymes involved lipolysis, fatty acid transport and biosynthesis, vLDL and HDL synthesis. Fatty acid biosynthesis is decreased due to the decrease expression of the enzyme acetyl-coA carboxylase. This enzyme is involved in one of the first steps in fatty acid synthesis by converting acetyl-coA to malonyl coA. Fatty acid uptake from the plasma into the liver is increased. This is because there is an upregulation of the fatty acid transporter. This decreases the amount of circulating fatty acids. Fatty acid metabolism is also increased due to upregulation of acyl coA synthase, an enzyme involved in fatty acid oxidation. These 3 alterations ultimately decrease fatty acids in the body, making less fatty acids available for triglyceride synthesis. Fenofibrate also increases HDL synthesis by upregulating apolipoprotein A1 (APOA1) and apolipoproteins A2 (APOA2), which forms part of HDL. HDL is considered good cholesterol. VLDL and LDL are considered bad cholesterol. These levels are decreased due to downregulation of APOB which forms part of triglyceride-rich vLDL and LDL. Finally, triglyceride levels are decreased by 30%-60% via upregulation of lipoprotein lipase (LPL). LPL hydrolyses triglyceride, thus breaking it down. Other proteins that affect LPL are also altered. For instance, APOA5 activates LPL and it’s expression is increased with fenofibrate. APOC3 inhibits lipolysis by inhibiting LPL, therefore, fenofibrate decreases the expression of APOC3. Overall, fenofibrate lowers LDL-C, total-C, triglycerides, and Apo B, while increasing HDL-C. Fenofibrate capsules and tablets are administered orally once daily with or without food. Some of the most common adverse effects associated with fibrates include headache, dizziness, back pain, joint pain, diarrhea, dyspepsia, cough, wheezing, nasopharyngitis, and flu-like symptoms.

References:
PMID 32644645, PMID 31613536, PMID 9808609, PMID 8725145, PMID 19263263, PMID 7684926, PMID 7981125, PMID 2159111, PMID 18619963, PMID 14702039, PMID 1310259

Pathway: Fenofibrate Action Pathway (SMP0125276)